Caption: Enrichment for TCA cycle pathway in input datasets. A solid line presents a chemical reaction controlled by one or more enzyme. A dot line indicates adjacent metabolic pathway. Each Uniprot entry is divided by four squares, each representing a log2FC for a comparison between contaminated and reference plots, from left to right: K × B, K × L, M × B, M × L. The top line of the Uniprot entry is transcriptomic input, and bottom part is proteomic. The blue colour of a square reflects downregulation and red—upregulation. If a biological feature is significant for any of the omics data layers, it is highlighted by a thicker border and a red mark at the top right corner. A single databox can represent one or more biological features, where only the entry of the most significant feature will be shown. In this case, a green mark in the bottom right corner indicates one or more hidden features that share functions or contribute equally to the biological process. The metabolomic data can be seen as red or blue spots in the white circles, where usually, red means upregulation, and blue—downregulation. For more detailed data, please refer to . The figure was created with PaintOmics 4.
Paper: Multi-Omics Analysis of Vicia cracca Responses to Chronic Radiation Exposure in the Chernobyl Exclusion Zone. Viktoria Voronezhskaya, et al. Plants (Basel). 2023 Jun;12(12):2318. PMC10300722, F8
Pathway figure: Multi-Omics Analysis of Vicia cracca Responses to Chronic Radiation Exposure in the Chernobyl Exclusion Zone
